CALHM5 (Homo sapiens): relations recorded in Comparative Toxicogenomics Database
This database curates links between chemicals and genes. Its gene-to-gene pairs are inferred by rule, often only because both genes are linked to the same chemical, so the cited papers may not show a direct effect.

CALHM5 has its expression controlled by INS [PMID 28628672]; NOG [PMID 27188386].
CALHM5 is affected by 3-isobutyl-1-methyl-7H-xanthine [PMID 28628672]; Arsenic [PMID 25304211]; N(alpha)-methyl-L-tryptophan [PMID 31054353]; S-(1,2-dichlorovinyl)-L-cysteine [PMID 35811015]; benzo[a]pyrene [PMID 22316170, 27901495, 32234424]; bisphenol A [PMID 28628672, 29275510, 31601247]; cadmium atom [PMID 35301059]; cadmium dichloride [PMID 21457566]; dexamethasone [PMID 28628672]; dorsomorphin [PMID 27188386]; doxorubicin [PMID 29803840]; ethylparaben [PMID 37690743]; formaldehyde [PMID 28937961]; indometacin [PMID 28628672]; lipopolysaccharide [PMID 35811015]; methylarsonous acid [PMID 24625837]; phenylmercury acetate [PMID 26272509, 27188386]; triclosan [PMID 30510588]; valproic acid [PMID 23179753, 25979313, 26272509, 27188386]; vorinostat [PMID 27188386].